THBS2: pathway-derived functional interactions
Reactome functional interaction network. Organism: Homo sapiens.

THBS2 is functionally linked, without direction, to [same complex, shared input] ITGA4, ITGA6, ITGB1, PDGFA, PDGFB.